# Purine regulon

Organism: Lactobacillus helveticus DPC 4571
Source: RegPrecise 3
Regulator type: RNA regulatory element
Size: 3 genes in 2 operons
Method: comparative genomics reconstruction; positions are relative to the first gene's start codon

Regulated operons:
Operon pbuO
  Element: AATACGACTAACGTG... at -182 (score 51.5)
  pbuO (lhv_2093): Xanthine/uracil/thiamine/ascorbate permease family protein
Operon xpt-pbuX
  Element: AGATTGAACCAACAA... at -207 (score 51.4)
  xpt (lhv_0253): Xanthine phosphoribosyltransferase (EC 2.4.2.22)
  pbuX (lhv_0252): Xanthine/uracil permease

Biological process: Purine metabolism
Effector: Adenine; Guanine
Regulator family: RF00167
Regulog: Purine - Lactobacillaceae
